phaselate biosynthesis

Source: MetaCyc pathway diagram

Processes:
1. ATP + coenzyme A + 4-coumarate => AMP + diphosphate + 4-coumaroyl-CoA
   catalysed by: sinapate coenzyme A ligase / 4-coumarate coenzyme A ligase; FerA; 4-coumarate coenzyme A ligase; 4-coumarate coenzyme A ligase (needs or is activated by Mg2+); CouB; 4-coumarate--CoA ligase 1; 4CL2; cinnamate:CoA ligase [peroxisome] (needs or is activated by K+ [peroxisome], Mg2+ [peroxisome]); 4CL3; 4-coumarate coenzyme A ligase 1; cinnamate:CoA ligase [peroxisome]
2. shikimate + 4-coumaroyl-CoA => trans-5-O-(4-coumaroyl)shikimate + coenzyme A
   catalysed by: hydroxycinnamoyl-CoA: shikimate/quinate hydroxycinnamoyltransferase; shikimate O-hydroxycinnamoyl transferase; CcHCT; shikimate O-hydroxycinnamoyltransferase
3. NADPH + H+ + O2 + trans-5-O-(4-coumaroyl)shikimate => NADP+ + H2O + 5-O-caffeoylshikimate
   catalysed by: p-coumaroyl ester 3'-hydroxylase; C3H [endoplasmic reticulum]; 5-O-(4-coumaroyl)-D-quinate/shikimate 3'-hydroxylase
4. shikimate + trans-caffeoyl-CoA => coenzyme A + 5-O-caffeoylshikimate
   catalysed by: hydroxycinnamoyl-CoA: shikimate/quinate hydroxycinnamoyltransferase; CcHCT
5. (S)-malate + trans-caffeoyl-CoA => coenzyme A + phaselate
   catalysed by: malate O-hydroxycinnamoyl transferase

Identifier: PWY-6320
